Differential Expression of Non-Coding RNA Signatures in Thyroid Cancer between Two Ethnic Groups
PMC8482137

Automatic matches of the figure's words to Homo sapiens gene names (unchecked): IFNA1, IFNA13, CD40, CCR3, IFNAR1, IL10, GFI1, IL12RB2, JUN, JAK1, JAG1, IL6, PIK3R1, TBX21, STAT3, TGFB1, TGFBR1, TGFBR2
